MNXR185757: reaction in the MetaNetX namespace

Reaction: L-djenkolic acid = S-(sulfanylmethyl)-L-cysteine + 2-aminoprop-2-enoate
Mass and charge balanced.
Compounds:
- L-djenkolic acid (MNXM11409; chebi:6211), C7H14N2O4S2, charge 0, SMILES N[C@@H](CSCSC[C@H](N)C(=O)O)C(=O)O
- S-(sulfanylmethyl)-L-cysteine (MNXM165666; metacycM:CPD-19493), C4H9NO2S2, charge 0, SMILES [NH3+][C@@H](CSCS)C(=O)[O-]
- 2-aminoprop-2-enoate (MNXM734499; chebi:76565), C3H5NO2, charge 0, SMILES C=C([NH3+])C(=O)[O-]

The same reaction in each source database:
- MetaCyc RXN-19582: L-djenkolate => S-(sulfanylmethyl)-L-cysteine + 2-aminoprop-2-enoate
- ModelSEED rxn44489: Djenkolate = Dehydroalanine + S-(mercaptomethyl)-L-cysteine
